T-box(Ile) regulon
Streptococcus mutans UA159, RegPrecise 3

Biological process: Amino acid metabolism
Effector: Ile-tRNA
Regulator family: RF00230
Regulog: T-box(Ile) - Streptococcaceae
Regulator type: RNA regulatory element
Size: 1 genes in 1 operons
Method: comparative genomics reconstruction; positions are relative to the first gene's start codon

Regulated operons:
- ileS. Element: ATTAAGGTGGTACCA... at -260 (score 24.1). Genes: ileS (SMU.558): Isoleucyl-tRNA synthetase (EC 6.1.1.5).
